# KCNK18
Type: protein
Organism: Homo sapiens
Identifier: Q7Z418
Protein name: Potassium channel subfamily K member 18

Curated causal relations that act on it:
YWHAH (14-3-3 protein eta) down-regulates the activity of KCNK18 by binding.
  Evidence (PMID 18397886; in vitro): Phosphorylation of serine 264 in mouse TRESK was required for the binding of 14-3-3η. In the present study, we report that 14-3-3 proteins directly bind to the intracellular loop of TRESK and control the kinetics of the calcium-dependent regulation of the channel. Coexpression of 14-3-3η with TRESK blocked, whereas the coexpression of a dominant negative form of 14-3-3η accelerated the return of the K+ current to the resting state after the activation mediated by calcineurin in Xenopus oocytes.

PKA (protein family: PRKACA, PRKACG, PRKACB) down-regulates the activity of KCNK18 by phosphorylation at Ser252 (QAMERSNsCPELVLG).
  Evidence (PMID 18397886; in vitro): Phosphorylation of serine 264 in mouse TRESK was required for the binding of 14-3-3η. PKA was used to phosphorylate serine 264 in our further in vitro experiments.